Caption: mGluR5 and CB1 cooperatively activate cell signaling pathways to promote neuroprotection. Glutamate release causes activation of N-methyl-D-aspartate receptor (NMDAR), which increases intracellular Ca2+, and metabotropic glutamate receptor 5 (mGluR5), which activates various cell signaling pathways. mGluR5 is present at the postsynaptic site and can be stimulated by CDPPB, leading to the activation of different neuroprotective effectors, such as the extracellular-signal-regulated kinase 1/2 (ERK1/2) and AKT. Moreover, mGluR5 is part of a signalosome that contains the two key enzymes for 2-arachidonoylglycerol (2-AG) synthesis and, thus, mGluR5 activation can increase 2-AG levels. However, both MPEP, an mGluR5 blocker, and AM251, a CB1 antagonist, can block mGluR5-mediated activation of ERK1/2 and AKT and, thus, neuroprotection. The cannabinoid receptor 1 (CB1), which is present at the presynaptic site, is stimulated by 2-AG and anandamide (AEA), leading to activation of extracellular-signal-regulated kinase (ERK1/2) and AKT. CB1 activation can also inhibit presynaptic glutamate release and, therefore, blunt mGluR5 activation by glutamate. JZL184 and URB597, which are monoacylglycerol lipase (MGL) and fatty acid amide hydrolase (FAAH) inhibitors, respectively, increase the levels of anandamide and 2-AG, leading to activation of ERK1/2 and AKT and promoting neuroprotection. However, this effect can be blocked by both MPEP and AM251. Therefore, mGluR5 and CB1 are part of the same cell signaling pathway, working cooperatively to trigger activation of ERK1/2 and AKT and promote neuroprotection. AA arachidonic acid
Paper: Orchestrated activation of mGluR5 and CB1 promotes neuroprotection. Edleusa M. L. Batista, et al. Mol Brain. 2016;9:80. PMC4992217, Fig. 10
Pathway figure: mGluR5 and CB1 cooperatively activate cell signaling pathways to promote neuroprotection
